Protein: PLEKHG6 (pleckstrin homology and RhoGEF domain containing G6)
Organism: Homo sapiens
Source: PhosphoSitePlus regulatory sites
Protein type: GEF; GEF, Rac/Rho
UniProt: Q3KR16

Modified sites with a known effect (2):
- T544 phosphorylation: SPSTRPStPSLEGSQ | function: molecular association, regulation; intracellular localization | process: cell cycle regulation | protein binding: PLEKHG6 (disrupted); PLK1 (induced); RHOA (induced) | PMID 24482237; 25336641
- T574 phosphorylation: HLVVTEDtDEDAPLV | function: activity, induced; intracellular localization | note: enhances PLEKHG6 activity towards RhoA | PMID 18694934
